MNXR149701: SKDH 1

Reaction: NADH (MNXM10) + H(+) (MNXM1) + 3-dehydroshikimate (MNXM611) = shikimate (MNXM602) + NAD(+) (MNXM8)
Mass and charge balanced.
EC numbers: 1.1.1.-; 1.1.1.166 (hydroxycyclohexanecarboxylate dehydrogenase); 1.1.1.24 (quinate/shikimate dehydrogenase (NAD(+))); 1.1.1.282 (quinate/shikimate dehydrogenase [NAD(P)(+)])

The same reaction in each source database:
- BiGG SKDH_1 (SKDH 1): Nicotinamide adenine dinucleotide + Shikimate = 3-Dehydroshikimate + H+ + Nicotinamide adenine dinucleotide - reduced
- KEGG R06847 (shikimate:NAD+ 3-oxidoreductase): Shikimate + NAD+ <=> 3-Dehydroshikimate + NADH + H+
- MetaCyc RXN-20484: shikimate + NAD+ => 3-dehydroshikimate + NADH + H+
- Rhea 17741: shikimate + NAD(+) = 3-dehydroshikimate + NADH + H(+)
- SABIO-RK 12026: NAD+ + (-)-Shikimate = NADH + H+ + (-)-3-Dehydroshikimate
- SABIO-RK 6422: NAD+ + Shikimate = NADH + H+ + 3-Dehydroshikimate
- ModelSEED rxn04662 (shikimate:NAD+ 3-oxidoreductase; R06847): NAD + Shikimate = NADH + H+ + 3-Dehydroshikimate
- VMH SHK3OR: Nicotinamide adenine dinucleotide + Shikimate => h + Nicotinamide adenine dinucleotide - reduced + 3-Dehydroshikimate
